MNXR154736: Amine oxidase (L-Arginine,periplasm)

Reaction: 5-Guanidino-2-oxopentanoate [side 1] + Plastoquinol [side 2] + NH4(+) [side 1] = Plastoquinone [side 2] + L-arginine [side 1] + H2O [side 1]
Not balanced or not checked. Transport between compartments.
Compounds:
- 5-Guanidino-2-oxopentanoate (MNXM1091983; biggM:5g2op)
- Plastoquinol (MNXM145595; biggM:pqh2)
- NH4(+) (MNXM729302; chebi:28938), H4N, charge 1, SMILES [H][N+]([H])([H])[H]
- Plastoquinone (MNXM145596; biggM:pq)
- L-arginine (MNXM739527; chebi:32682), C6H15N4O2, charge 1, SMILES NC(=[NH2+])NCCC[C@H]([NH3+])C(=O)[O-]
- H2O (WATER; mnx:WATER), H2O, charge 0, SMILES [H]O[H]

The same reaction in each source database:
- BiGG ARGOXp (Amine oxidase (L-Arginine,periplasm)): H+ [cytosol] + Ammonia [cytosol] + 5-Guanidino-2-oxopentanoate [cytosol] + Plastoquinol [y] = L-Arginine [cytosol] + H2O H2O [cytosol] + Plastoquinone [y]
- BiGG ARGOXu (Amine oxidase (L-Arginine,thylakoid)): H+ [cytosol] + Ammonia [cytosol] + Plastoquinol [u] + 5-Guanidino-2-oxopentanoate [cytosol] = L-Arginine [cytosol] + H2O H2O [cytosol] + Plastoquinone [u]
